MNXR197555: L-rhamnose isomerase

Reaction: L-xylulose (MNXM1371095) = L-lyxose (MNXM6309)
Mass and charge balanced.
Compounds:
- L-xylulose (MNXM1371095; chebi:17399), C5H10O5, charge 0, SMILES O=C(CO)[C@H](O)[C@@H](O)CO
- L-lyxose (MNXM6309; chebi:28480), C5H10O5, charge 0, SMILES O=C[C@H](O)[C@H](O)[C@@H](O)CO
EC numbers: 5.3.1.14 (L-rhamnose isomerase)

The same reaction in each source database:
- SABIO-RK 1961: L-Xylulose = L-Lyxose
